Glycolysis in Pectobacterium carotovorum subsp. carotovorum (strain PC1)

Class: Carbohydrate degradation

Sub-pathway: D-glyceraldehyde 3-phosphate and glycerone phosphate from D-glucose
Step 2 of 4: Glucose-6-phosphate isomerase, gene pgi (PC1_3768), UniProt C6DFP4, EC 5.3.1.9
  alpha-D-glucose 6-phosphate = beta-D-fructose 6-phosphate [RHEA:11816]
  Location: Cytoplasm
  Function: Catalyzes the reversible isomerization of glucose-6-phosphate to fructose-6-phosphate.
  Evidence for the pathway: by sequence model
Step 3 of 4: ATP-dependent 6-phosphofructokinase, gene pfkA (PC1_0140), UniProt C6DHK2, EC 2.7.1.11
  beta-D-fructose 6-phosphate + ATP = beta-D-fructose 1,6-bisphosphate + ADP + H(+) [RHEA:16109]
  Cofactors: Mg(2+)
  Regulation: Allosterically activated by ADP and other diphosphonucleosides, and allosterically inhibited by phosphoenolpyruvate.
  Location: Cytoplasm
  Function: Catalyzes the phosphorylation of D-fructose 6-phosphate to fructose 1,6-bisphosphate by ATP, the first committing step of glycolysis.
  Evidence for the pathway: by sequence model

Sub-pathway: pyruvate from D-glyceraldehyde 3-phosphate
Step 2 of 5: Phosphoglycerate kinase, gene pgk (PC1_3701), UniProt C6DFH7, EC 2.7.2.3
  (2R)-3-phosphoglycerate + ATP = (2R)-3-phospho-glyceroyl phosphate + ADP [RHEA:14801]
  Location: Cytoplasm
  Evidence for the pathway: by sequence model
Step 3 of 5: 2,3-bisphosphoglycerate-dependent phosphoglycerate mutase, gene gpmA (PC1_1258), UniProt C6DCF6, EC 5.4.2.11
  (2R)-2-phosphoglycerate = (2R)-3-phosphoglycerate [RHEA:15901]
  Function: Catalyzes the interconversion of 2-phosphoglycerate and 3-phosphoglycerate.
  Evidence for the pathway: by sequence model
Step 4 of 5: Enolase, gene eno (PC1_3386), UniProt C6DDJ5, EC 4.2.1.11
  (2R)-2-phosphoglycerate = phosphoenolpyruvate + H2O [RHEA:10164]
  Cofactors: Mg(2+)
  Location: Cytoplasm. Secreted. Cell surface
  Function: Catalyzes the reversible conversion of 2-phosphoglycerate (2-PG) into phosphoenolpyruvate (PEP). It is essential for the degradation of carbohydrates via glycolysis.
  Evidence for the pathway: by sequence model
